A KEGG ortholog group

## Pathways
- Polycomb repressive complex (map03083)

## Functional classification
- KEGG Orthology (KO) > Brite Hierarchies > Protein families: genetic information processing > Chromosome and associated proteins
- Chromosome and associated proteins > Eukaryotic type > Histone modification proteins > Polycomb repressive complex (PRC) and associated proteins > Canonical PRC1 (PRC1.2/1.4)

Name of this ortholog: chromobox protein 7
KEGG ortholog K11454
Symbol: CBX7

## Genes in model organisms
- Homo sapiens (human): CBX7
- Mus musculus (house mouse): Cbx7
- Rattus norvegicus (rat): Cbx7
- Danio rerio (zebrafish): cbx7b, cbx7a

## References
- Vandamme J et al. Interaction proteomics analysis of polycomb proteins defines distinct PRC1 complexes in mammalian cells. Mol Cell Proteomics 10:M110.002642 (2011) doi:10.1074/mcp.M110.002642
